# 3-Dehydro-2-deoxyecdysone <=> 3-Dehydroecdysone
KEGG reaction R08139

Equation
3-Dehydro-2-deoxyecdysone <=> 3-Dehydroecdysone

Compounds
  3-Dehydroecdysone (C02513, C27H42O6)
  3-Dehydro-2-deoxyecdysone (C16497, C27H42O5)

Substrate-product pairs
  3-Dehydroecdysone / 3-Dehydro-2-deoxyecdysone (RC00704)

Pathways
  Insect hormone biosynthesis (map00981)

Enzymes
  (EC 1.14.-.-)

Orthologs
  ecdysteroid 2-hydroxylase (SAD, CYP315A1, K10722)

Comment
  CYP315A1: 2-hydroxylase

References
  Rewitz KF et al. Identification, characterization and developmental expression of Halloween genes encoding P450 enzymes mediating ecdysone biosynthesis in the tobacco hornworm, Manduca sexta. Insect Biochem Mol Biol 36:188-99 (2006) PMID:16503480
